Pathway figure: Network Pharmacology-Based Analysis on the Potential Biological Mechanisms of Sinisan Against Non-Alcoholic Fatty Liver Disease
Paper: Network Pharmacology-Based Analysis on the Potential Biological Mechanisms of Sinisan Against Non-Alcoholic Fatty Liver Disease. Xiaoyi Wei, et al. Front Pharmacol. 2021;12:693701. PMC8430321, F5
Candidate Homo sapiens genes, from OCR of the figure and alias matching: TNF, LUM, PCOLCE, LOX
Candidate Mus musculus genes, from OCR of the figure and alias matching: Tnf, Lum, Pcolce, Lox

Caption: Network-based clusters identification and Kyoto Encyclopedia of Genes and Genomes (KEGG) enrichment. (A) Cluster 1 was related to MAPK and FoxO pathways. (B) Cluster 2 was related to PI3K-Akt and HIF-1 pathways. (C) Cluster 3 was related to TNF and AGE-RAGE pathways. (D) Cluster 4 was related to the fatty acid degradation pathway. (E) Cluster 5 was related to the arachidonic acid metabolism pathway. (F) Cluster 6 was related to the relaxin pathway.
